yaequinolone D + NADPH + H(+) = penigequinolone A + NADP(+) + H2O
Rhea reaction RHEA:74499

Left side:
- yaequinolone D: CHEBI:193558; formula C27H33NO7, charge 0; SMILES COc1ccc([C@@]2(O)c3c(ccc(/C=C/C4(C)CCC(C)(C)C(O)O4)c3O)NC(=O)[C@@H]2OC)cc1
- NADPH [NADPH(4−)]: CHEBI:57783; formula C21H26N7O17P3, charge -4; SMILES NC(=O)C1=CN([C@@H]2O[C@H](COP(=O)([O-])OP(=O)([O-])OC[C@H]3O[C@@H](n4cnc5c(N)ncnc54)[C@H](OP(=O)([O-])[O-])[C@@H]3O)[C@@H](O)[C@H]2O)C=CC1
- H(+) [hydron]: CHEBI:15378; formula H, charge 1; SMILES [H+]
Right side:
- penigequinolone A: CHEBI:193559; formula C27H33NO6, charge 0; SMILES COc1ccc([C@@]2(O)c3c(ccc(/C=C/[C@]4(C)CCC(C)(C)CO4)c3O)NC(=O)[C@@H]2OC)cc1
- NADP(+) [NADP(3−)]: CHEBI:58349; formula C21H25N7O17P3, charge -3; SMILES NC(=O)c1ccc[n+]([C@@H]2O[C@H](COP(=O)([O-])OP(=O)([O-])OC[C@H]3O[C@@H](n4cnc5c(N)ncnc54)[C@H](OP(=O)([O-])[O-])[C@@H]3O)[C@@H](O)[C@H]2O)c1
- H2O [water]: CHEBI:15377; formula H2O, charge 0; SMILES O
Reaction SMILES (left to right): COC1=CC=C([C@@]2(O)C3=C(C=CC(/C=C/C4(C)CCC(C)(C)C(O)O4)=C3O)NC(=O)[C@@H]2OC)C=C1.NC(=O)C1=CN([C@@H]2O[C@H](COP(=O)([O-])OP(=O)([O-])OC[C@H]3O[C@@H](N4C=NC5=C4N=CN=C5N)[C@H](OP(=O)([O-])[O-])[C@@H]3O)[C@@H](O)[C@H]2O)C=CC1.[H+]>>COC1=CC=C([C@@]2(O)C3=C(C=CC(/C=C/[C@]4(C)CCC(C)(C)CO4)=C3O)NC(=O)[C@@H]2OC)C=C1.NC(=O)C1=CC=C[N+]([C@@H]2O[C@H](COP(=O)([O-])OP(=O)([O-])OC[C@H]3O[C@@H](N4C=NC5=C4N=CN=C5N)[C@H](OP(=O)([O-])[O-])[C@@H]3O)[C@@H](O)[C@H]2O)=C1.[H]O[H]
Status: approved, chemically balanced.
Cross-references: MetaCyc RXN-23353

Enzymes curated in Swiss-Prot (1 proteins, 1 organisms):
- Penicillium thymicola: penD, Short chain dehydrogenase penD (A0A1B2CTA9; physiological direction left-to-right; experimental; PMID:28114276)

Literature: PMID:28114276
